CPA1 (SGD:S000005829)
GO-CAM causal activity model. Organism: Saccharomyces cerevisiae S288C.

Annotated activities:
- CPA1 acts in L-arginine biosynthetic process [mutant phenotype: PMID 9290206]
Other statements:
- CPA1 (contributes to carbamoyl-phosphate synthase (glutamine-hydrolyzing) activity) [direct assay: PMID 8626695]
- CPA1 (located in cytoplasm) [high throughput direct assay: PMID 22842922]
- CPA1 (located in cytoplasmic stress granule) [high throughput direct assay: PMID 26777405]
- CPA1 (part of carbamoyl-phosphate synthase complex) [direct assay: PMID 206535]
- carbamoyl-phosphate synthase (glutamine-hydrolyzing) activity